Relations of Homo sapiens LCN2 in Comparative Toxicogenomics Database, through Pathway Commons
Pathway Commons computed the links between genes from records about chemicals. Many just mean that two genes share a chemical or a treatment in the cited papers.

LCN2 changes the state of CHUK [PMID 24570342].
LCN2 controls expression of BCL2L1 [PMID 24570342]; CXCL1 [PMID 24570342]; CXCL2 [PMID 24570342]; CXCL3 [PMID 24570342]; CXCL8 [PMID 24570342]; DAPK1 [PMID 24570342]; IL1A [PMID 24570342]; IL1B [PMID 24570342]; IL1R1 [PMID 24570342]; IL6 [PMID 24570342]; NFKBIB [PMID 24570342]; PTGS2 [PMID 24570342].
LCN2 has its expression controlled by CEBPA [PMID 32623605]; TGFB1 [PMID 30165855].
LCN2 has its state changed by ADIPOQ [PMID 19081562, 19698761]; AKR1C3 [PMID 19010312, 19698761, 20036328]; ALDH1A1 [PMID 16671099, 27793605]; ALDH1A2 [PMID 10862743, 12547725, 16166285, 16368932, 16671099, 16818722 and 4 more]; ALDH1A3 [PMID 16207763, 16671099, 16836633, 17473173, 17526768, 18831967 and 1 more]; BMP15 [PMID 19698761, 22366471]; BMP2 [PMID 19698761, 23313114]; CGA [PMID 19501113, 19698761, 20378682, 22451503]; CGB3 [PMID 8263139, 18191855, 19368227, 19698761, 20130263, 22429990 and 2 more]; CGB5 [PMID 8263139, 18191855, 19368227, 19698761, 20130263, 22429990 and 2 more]; CGB8 [PMID 8263139, 18191855, 19368227, 19698761, 20130263, 22429990 and 2 more]; COMT [PMID 15288375, 19698761]; CYP19A1 [PMID 9435150, 16024248, 16030167, 16054388, 16569475, 19698761 and 4 more]; CYP1A1 [PMID 19698761, 27888128, 31374317, 32198085]; CYP1A2 [PMID 12401345, 15155557, 17097115, 19135037, 21915887, 23850985 and 7 more]; CYP26A1 [PMID 16671099, 18059332]; CYP26B1 [PMID 16671099, 29379198]; CYP2C19 [PMID 9714305, 19698761]; ESR1 [PMID 16061840, 19698761]; ESRRA [PMID 19698761, 20351196]; FGF8 [PMID 19698761]; FGF9 [PMID 19698761, 22798350]; FSHB [PMID 8263139, 17028438, 18535249, 19081562, 19501113, 19698761 and 12 more]; GCLC [PMID 18556457, 27888128]; GDF9 [PMID 19698761, 22366471].
LCN2 has its state changed by HCAR2 [PMID 16386710, 16671099]; HCAR3 [PMID 16386710, 16671099]; HMOX1 [PMID 16671099, 21660147]; HSD17B1 [PMID 16054388, 18855374, 19698761]; HSD17B12 [PMID 16166196, 17280614, 17641292, 19698761]; HSD17B2 [PMID 16054388, 19698761]; HSD17B4 [PMID 16054388, 19698761]; HSD17B7 [PMID 16054388, 19698761]; IGF1 [PMID 17656051, 19081562, 19698761, 21239528, 21315524, 22798350 and 2 more]; IGF2 [PMID 19698761, 24055520]; LHB [PMID 8263139, 19394185, 19698761, 23433069]; NAMPT [PMID 19698761, 23315983]; PPARG [PMID 16671099]; PRL [PMID 2943108, 12650681, 19698761]; PTGDS [PMID 16386710, 16671099]; PTGS1 [PMID 16386710, 16671099]; RDH10 [PMID 16671099, 16982809]; SDR16C5 [PMID 16671099, 27793605]; SLC31A1 [PMID 25594011, 27888128]; SLC39A8 [PMID 18556457, 27888128]; SP1 [PMID 18556457, 27888128]; SULT1E1 [PMID 19698761]; TGFB1 [PMID 18635743, 19698761]; TNF [PMID 16030167, 19698761].
LCN2 is affected by 17beta-estradiol [PMID 15289156, 15456929, 15866426, 16684588, 19484750, 19619570 and 4 more]; 2,3,7,8-tetrachlorodibenzodioxine [PMID 17949056, 19619570, 20959002, 21215274, 28213091, 33387578]; 3,4-dichloroaniline [PMID 24172598]; 4-hydroxyphenyl retinamide [PMID 16671099, 28973697]; 8-anilinonaphthalene-1-sulfonic acid; 9-cis-retinoic acid [PMID 15982314]; Aflatoxin B2 alpha [PMID 30157460]; Arsenic Trioxide [PMID 19763917]; Copper [PMID 20971185]; Di-n-octyl phthalate [PMID 33052911]; Inositol [PMID 37863467]; Lactic Acid [PMID 30851411]; adefovir pivoxil [PMID 24714768]; aflatoxin B1 [PMID 30157460]; all-trans-4-oxoretinoic acid [PMID 15982314]; all-trans-retinoic acid [PMID 15982314, 16249480, 16671099, 23830798]; amphotericin B [PMID 28534445]; benzo[a]pyrene [PMID 22228805, 22316170, 22610609, 27901495]; bicalutamide [PMID 15638997]; bisphenol A [PMID 15456929, 27312807, 29718440, 32145629, 32156529, 32926169 and 4 more]; butanal [PMID 26079696]; cadmium atom [PMID 29741670, 33603096, 37342552]; cadmium dichloride [PMID 21457566, 24982889, 25993096, 27888128]; calcitriol [PMID 26485663]; cannabidiol [PMID 21542829, 33244087].
LCN2 is affected by cisplatin [PMID 15033597, 18289764, 24001450, 27392435, 27888128, 28904298 and 6 more]; cobalt dichloride [PMID 19376846]; cyclosporin A [PMID 20106945, 21865292, 23958496, 25562108, 27585667, 27989131]; fragrance [PMID 24768652]; glycidyl methacrylate [PMID 36641056]; hydroquinone [PMID 31256213]; isotretinoin [PMID 15982314, 18769122]; medroxyprogesterone acetate [PMID 15866426]; mercury dichloride [PMID 27888128]; methylarsonous acid [PMID 22108045]; nickel atom [PMID 12540486, 24768652, 25583101]; ozone [PMID 12763052, 17095637, 23033980, 25658374, 33026818]; paracetamol [PMID 27888128, 33387578]; propanal [PMID 26079696]; raloxifene hydrochloride [PMID 14699072]; silicon dioxide [PMID 25895662, 28425640]; sodium arsenite [PMID 24570342, 34032870]; sodium dodecyl sulfate [PMID 31734321]; tacrolimus hydrate [PMID 21865292, 29362864]; tamoxifen [PMID 14699072, 20937368]; tert-butyl hydroperoxide [PMID 27888128]; tetrathiomolybdate(2-) [PMID 37290678]; thapsigargin [PMID 22800509]; tunicamycin [PMID 22800509]; valproic acid [PMID 29154799, 32623605].
LCN2 is affected by zoledronic acid [PMID 24714768].
LCN2 is in a complex with DDIT3; ESR1; NFKB1; RELA.